Candidate Homo sapiens genes, from OCR of the figure and alias matching: TNF, TRAF2, FADD, BID, BAX, ROS1

Caption: Simplified scheme of cell death and survival pathways involved in ALF. Activation of TNF receptor-1 can mediate NF-κB activation, apoptosis, or necroptosis. The different outcomes are determined by distinct TNF receptor-associated signaling complexes. Activation of NF-κB is mediated by TRAF-2, RIP-1, and other signaling molecules that lead to activation of IκB kinase and subsequent activation of NF-κB target genes. FADD and caspase-8 are the essential adapter proteins involved in apoptosis, which in hepatocytes requires a mitochondrial amplification loop through caspase-8-mediated cleavage of Bid. The subsequent translocation of Bax and Bak results in mitochondrial outer membrane permeabilization, cytochrome c release, and effector caspase-3 activation. Under conditions of impaired apoptosis, TNF receptor-1 can induce necroptosis, which involves RIP-1 and RIP-3 kinases. Among other effects, RIP-3 can increase the production of reactive oxygen species (ROS) due to increased oxidative phosphorylation, resulting in intracellular calcium overload, mitochondrial membrane permeability transition (MPT), depletion of ATP, and necrosis. APAP-induced necrosis is essentially mediated by a toxic metabolite, which depletes glutathione and forms APAP protein adducts, triggering oxidative stress, compromised respiratory function, and ATP depletion. Although APAP treatment can instigate the mitochondrial pathway of apoptosis, high doses of APAP will ultimately mediate liver cell death by necrosis.
Paper: Mechanisms of Cell Death in Acute Liver Failure. Heike Bantel, et al. Front Physiol. 2012;3:79. PMC3317271, F1
Pathway figure: Simplified scheme of cell death and survival pathways involved in ALF
